Ehrlichia chaffeensis intracellular life cycle and host innate response
Pattern Recognition Receptors in Innate Immunity to Obligate Intracellular Bacteria. James R. Fisher, et al. Zoonoses (Burlingt). ;1(1):10. PMC8909792, F3

Ehrlichia enters the cell via Caveolae (in blue)-mediated endocytosis. Initial entry is characterized by an infectious dense core which later differentiates to a replicative reticulate form. Bacteria can exit from the cell by host cell lysis or exocytosis. Host immune recognition is mediated by TLR2 on the cell surface, or TLR7/TLR9 within the endosome, leading to MyD88 pathway activation. NOD2 may also sense Ehrlichia within the cytoplasm. The phylogenetically related organism A. phagocytophilum induces a PRR activation signature like Ehrlichia, for innate recognition by TLR2 and NOD2. Together, TLR and NOD2 recognition can activate the transcription of proinflammatory cytokines and chemokines.

Automatic matches of the figure's words to Homo sapiens gene names (unchecked): TLR9, TLR7, MYD88, NOD2, TLR2
